Pantothenate and CoA biosynthesis in an organism that the file does not name
Subsystem of OptFlux repository model iVW583, a genome-scale metabolic model of an organism that the file does not name. It holds 10 reactions and 9 genes.

reaction | equation | compartment | EC | gene rule | PMID
pantothenate kinase | ATP + PNTO => 4PPNTO + ADP | cytoplasm | 2.7.1.33 | Contig1443.orf4 | -
phosphopantothenatecysteine ligase | 4PPNTO + CTP + CYS => 4PPNCYS + CMP + PPI | cytoplasm | 6.3.2.5 | Contig1666.orf4 | -
phosphopantothenoylcysteine decarboxylase | 4PPNCYS => 4PPNTE + CO2 | cytoplasm | 4.1.1.36 | Contig1666.orf4 | -
pantetheine-phosphate adenylyltransferase | 4PPNTE + ATP => DPCOA + PPI | cytoplasm | 2.7.7.3 | Contig1907.orf3 | -
dephospho-CoA kinase | ATP + DPCOA => ADP + COA | cytoplasm | 2.7.1.24 | Contig2068.orf14 | -
3-methyl-2-oxobutanoate hydroxymethyltransferase | METTHF + OIVAL => AKP + THF | cytoplasm | 2.1.2.11 | Contig1147.orf2 | -
2-dehydropantoate 2-reductase | AKP + NADPH => NADP + PANT | cytoplasm | 1.1.1.169 | Contig2107.orf6 | -
holo-acyl-carrier-protein synthase | COA => ACP + PAP | cytoplasm | 2.7.8.7 | Contig1205.orf1 | -
[acyl-carrier-protein] phosphodiesterase | ACP => 4PPNTE | cytoplasm | 3.1.4.14 | Contig1265.orf3 | -
3',5'-bisphosphate nucleotidase | PAP => AMP + PI | cytoplasm | 3.1.3.7 | G_0036 | -

Genes: Contig1265.orf3, Contig1443.orf4, Contig1907.orf3, Contig2068.orf14, G_0036, Contig1147.orf2, Contig2107.orf6, Contig1666.orf4, Contig1205.orf1